Pathway figure: Nicotinamide Adenine Dinucleotide Metabolism and Neurodegeneration
Paper: Nicotinamide Adenine Dinucleotide Metabolism and Neurodegeneration. Mariana Pehar, et al. Antioxid Redox Signal. 2018 Jun 20;28(18):1652-1668. PMC5962335, F4
Possible Homo sapiens genes, matched automatically to the figure's text: CD38, NAMPT, NRK, NAPRT, PNP, QPRT

Caption: NAD+biosynthetic pathways in mammals. Four building blocks may be used for NAD+synthesis: L-tryptophan, NA, NR, and NAM. The de novo pathway uses L-tryptophan to generate, through several intermediate steps, quinolinate. Quinolinate is sequentially converted to NAMN, NAAD, and NAD+ by the action of QPRT, NMNATs, and NADS, respectively. In the Preiss-Handler pathway, NAPRT converts NA to NAMN, which is then used by NMNATs. NR can enter the salvage pathway either by the action of NRK, which generates NMN, or by the reaction catalyzed by PNP, which generates NAM. NAM is subsequently converted to NMN by NAMPT, the rate-limiting step in the salvage pathway. NRKs can also convert NAR to NAMN. All the biosynthetic pathways converge at the level of dinucleotide formation catalyzed by the NMNATs. NMNATs use NAMN and NMN with similar efficiency. NAD+-consuming reactions catalyzed by PARPs, CD38, and sirtuins release NAM that may be use to resynthesize NAD+ in the salvage pathway. NA, nicotinic acid; NAD+, nicotinamide adenine dinucleotide; NAAD, nicotinic acid adenine dinucleotide; NADS, NAD+ synthetase; NAM, nicotinamide; NAR, nicotinic acid riboside; NR, nicotinamide riboside; NRK, NR kinase; NMN, nicotinamide mononucleotide; NAMN, nicotinic acid mononucleotide; NAMPT, nicotinamide phosphoribosyltransferase; NAPRT, nicotinic acid phosphoribosyltransferase; NMNAT, nicotinamide mononucleotide adenylyl transferase; PNP, purine nucleoside phosphorylase; QPRT, quinolinate phosphoribosyltransferase.
